Reaction: (S)-2,3-epoxysqualene (MNXM727928) = thalianol (MNXM736999)
Mass and charge balanced.
Compounds:
- (S)-2,3-epoxysqualene (MNXM727928; chebi:15441), C30H50O, charge 0, SMILES CC(C)=CCC/C(C)=C/CC/C(C)=C/CC/C=C(\C)CC/C=C(\C)CC[C@@H]1OC1(C)C
- thalianol (MNXM736999; chebi:52317), C30H50O, charge 0, SMILES CC(C)=CCC/C(C)=C/CC[C@@H](C)[C@@]1(C)CCC2=C1CC[C@H]1C(C)(C)[C@@H](O)CC[C@]21C

The same reaction in each source database:
- MetaCyc: (3S)-2,3-epoxy-2,3-dihydrosqualene => thalianol
- Rhea: (S)-2,3-epoxysqualene = thalianol
- ModelSEED: Squalene 2,3-oxide = Thalianol

Names: (S)-2,3-epoxysqualene mutase (cyclizing, thalianol-forming); (3S)-2,3-epoxy-2,3-dihydrosqualene mutase (cyclizing, thalianol-forming); R09709; thalianol synthase
EC numbers: 5.4.99.31 (thalianol synthase)
Source identifiers: MetaCyc RXN-9630, Rhea 26160, ModelSEED rxn16555
MetaNetX MNXR150605
